Non-homologous end joining
Organism: Homo sapiens. WikiPathways WP438.
Classified as: DNA repair pathway; non-homologous end joining pathway of double-strand break repair

Non-homologous end joining (NHEJ) is a pathway that repairs double-strand breaks in DNA. NHEJ is referred to as "non-homologous" because the break ends are directly ligated without the need for a homologous template, in contrast to homologous recombination, which requires a homologous sequence to guide repair. NHEJ involves binding of the KU heterodimer to double-stranded DNA ends, recruitment of DNA-PKcs (MRX complex in yeast), processing of ends, and recruitment of the DNA ligase IV (LIG4)-XRCC4 complex, which brings about ligation.

NHEJ typically utilizes short homologous DNA sequences called microhomologies to guide repair. These microhomologies are often present in single-stranded overhangs on the ends of double-strand breaks. When the overhangs are perfectly compatible, NHEJ usually repairs the break accurately. Imprecise repair leading to loss of nucleotides can also occur, but is much more common when the overhangs are not compatible. Inappropriate NHEJ can lead to translocations and telomere fusion, hallmarks of tumor cells. NHEJ is evolutionarily conserved throughout all kingdoms of life and is the predominant double-strand break repair pathway in mammalian cells.

Adapted from Wikipedia, KEGG, and REPAIRtoire.

This pathway is part the CPTAC Assay Portal.


Genes and proteins (10): PRKDC, WRN, XRCC5, XRCC6, LIG4, XRCC4, NHEJ1, POLL, POLM, DCLRE1C

Diagram labels: Double-strand break; End binding; Auto-phosphorylation and end processing; Alt 1: Processing with Artemis; Alt 3: Processing with polymerase lambda; Alt 2: Processing with polymerase mu; Gap filling; Ligation
References:
- KEGG https://www.genome.jp/dbget-bin/www_bget?pathway+hsa03450. KEGG Pathway hsa03450
- Wyman C et al. (2006) DNA double-strand break repair: all's well that ends well. Annu Rev Genet. PMID 16895466
- REPAIRtoire Nonhomologous end-joining REPAIRtoire. URL https://repairtoire.genesilico.pl/Pathway/8/